Compound: 12,13-Epoxy-9-hydroxy-10-octadecenoate
KEGG compound C14832
Also called: 12(R),13(S)-Epoxy-9(S)-hydroxy-10(E)-octadecenoic acid; (10E)-(9S,12R,13S)-12,13-Epoxy-9-hydroxyoctadec-10-enoic acid

Properties:
* Formula: C18H32O4
* Exact mass: 312.2301
* Mol weight: 312.44

Pathways:
* Linoleic acid metabolism (map00591)

Classification:
* Lipids > FA  Fatty acyls > FA02 Octadecanoids > FA0200 Other Octadecanoids

Cross-references:
* PubChem: 17395830
* LIPIDMAPS: LMFA02000013
* NIKKAJI: J2.789.509C
